NFG and proNGF binds to p75NTR

Organism: Homo sapiens
Source: Reactome R-HSA-205017; GO: neurotrophin TRK receptor signaling pathway (GO:0048011)

Parent pathway: p75 NTR receptor-mediated signalling

When the co-receptor sortilin is present at the cell surface, proNGF preferentially interacts with a p75NTR:sortilin complex. Thus, proNGF, which does not bind TRKA, discriminates between TRKA and p75NTR, in cells that express both receptors. The same is true for proBDNF. Pro-neurotrophin binding to p75NTR:sortilin activates an apoptotic cascade, which may be involved in cell death after injury, and in neurodegenerative diseases such as Alzheimer's dementia.

Steps (the source gives no order):

Step 1: Binding of pro-NGF to p75NTR:sortilin
Sortilin is a membrane protein that acts as co-receptor for p75NTR. Superior cervical ganglion (SCG) neurons, vascular smooth muscle (SM-11) cells, oligodendrocytes and CNS neurons (including basal forebrain neurons) (Volosin et al, 2006) express significant levels of sortilin and p75NTR. Schwann cells, instead, do not express sortilin. It is expressed during embryogenesis in areas where NGF and proNGF have well-characterized effects. It is important for proNGF signalling, but has little or no role on mature NGF initiated signalling. ProNGF preferentially binds to a p75NTR:sortilin complex, whereas mature NGF preferentially binds p75NTR alone. ProNGF binds to p75NTR with a dissociation constant (Kd) ~15-20 nM, and to sortilin with a Kd ~5 nM. In the presence of sortilin, proNGF binds to p75NTR with a Kd 0.2 nM. In contrast, mature NGF binds to p75NTR with a Kd of 1-2 nM, whereas it binds sortilin very weakly (Kd ~ 90 nM). Therefore, in the presence of sortilin, p75NTR binds more strongly to proNGF than to NGF, and proNGF signalling predominates. In the absence of sortilin, NGF binding is stronger than proNGF, and it is the mature NGF signalling that prevails. proNGF interacts with sortilin via its pro-domain, whereas the interaction with p75NTR is mediated by the mature domain.
Inputs: p75NTR:sortilin complex [plasma membrane] + pro-beta-NGF homodimer [extracellular region]
Outputs: pro-beta NGF:p75NTR:sortilin [plasma membrane]
Where:
  p75NTR:sortilin complex = complex of SORCS3(?-?), NGFR
  pro-beta-NGF homodimer = complex of 2 NGF(19-241)
  pro-beta NGF:p75NTR:sortilin = complex of p75NTR:sortilin complex, pro-beta-NGF homodimer
PMID: 11729324, 16855103, 14985763

Step 2: NGF homodimer binds to p75NTR
p75NTR exists in a multimeric form both in presence or absence of NGF. In the NGF:p75NTR complex, a single p75 molecule is asymmetrically bound to a NGF homodimer, along the homodimeric interface of NGF. This causes an allosteric conformational change, which disables the NGF symmetry-related second p75 binding site. Therefore, it is possible that NGF has to perturb or alter the preformed p75 dimer orientation in order to initiate intracellular signalling. NGF:p75NTR complexes are not so long living as the NGF:TRKA complexes. This is due, at least in part, to the fact that TRKA homodimers are internalized, and continue signalling in endosomes.
Contrary to what is commonly believed, NGF bind to p75NTR and TRKA, individually, with a similar equilibrium binding constant (Kd ~ 1-2 nM). As a matter of fact, the association constant for NGF binding to p75NTR (k+1 = 8x10 to power of 6 M-1 s-1) is faster than for TRKA (k+1 = 8x10 to power of 5 M-1 s-1). On the other hand, the off rate of the NGF:TRKA complex ( k-1 = 7.2x10 to power of -5 s-1) is much slower than the NGF:p75NTR complex (k-1 = 1x10 to power of -3 s-1) . p75NTR and TRK receptors functionally interact, but the precise means by which this occurs has remained unresolved. This could result from a direct physical interaction or be explained by convergent signalling of these two receptors. Co-expression of both p75NTR and TRKA at the cell surface appears to result in the formation of a “high-affinity” binding site that has an accelerated rate of NGF association and a 30- to 100-fold higher affinity for NGF (Kd ~ 1-3 x 10 to power of -11 M) than either receptor alone.
The high-affinity binding sites appear to constitute 10%–15% of the total NGF binding sites. The nature of such high affinity binding sites is still unclear. They could be due to a multimeric complex of p75:TRKA proteins. Alternatively, NGF might first rapidly bind to p75NTR and then be presented to TRKA in a conformation that lowers its TRKA association rate. Some authors even question the existence of these high affinity sites. Structural data on NGF complexes with p75NTR and TRKA extracellular domains suggest that formation of a ternary complex TRKA:NGF:p75NTR in a 1:2:1 ration is theoretically possible, although unlikely. However, biochemical data so far failed to show that this complex forms.
Inputs: mature beta-NGF homodimer [extracellular region] + NGFR [plasma membrane]
Outputs: mature NGF homodimer:p75NTR [plasma membrane]
Where:
  mature beta-NGF homodimer = complex of 2 NGF
  mature NGF homodimer:p75NTR = complex of mature beta-NGF homodimer, NGFR
PMID: 15131306, 17196528, 8120051
Leads on, in another pathway, to: p75NTR interacts with IRAK:MYD88 (in p75NTR recruits signalling complexes); Sphingomyelinase is activated by the NGF:p75NTR complex (in Ceramide signalling); NRIF binds to p75NTR (in NRIF signals cell death from the nucleus); NGF:p75NTR complex binds to NRAGE (in NRAGE signals death through JNK); p75NTR interacts with RIP2 (in p75NTR recruits signalling complexes)

Members (3): NGF, NGFR, SORCS3